Following de novo triglyceride dynamics in ovaries of Aedes aegypti during the previtellogenic stage
Following de novo triglyceride dynamics in ovaries of Aedes aegypti during the previtellogenic stage. Lilian Valadares Tose, et al. Sci Rep. 2021;11:9636. PMC8099868, F1

Deuterium incorporation into triglycerides occurs during de novo fatty acid synthesis. Different tissue compartments are represented (crop, midgut, hemolymph, ovary and fat body). The TG synthetic pathway utilizes substrates that have been labelled with deuterium, including acetyl CoA, NADPH and water. Hydrogen atoms (H) highlighted in red indicate the location where deuterium (D) may have replaced hydrogen in a newly synthesized molecule. TCA cycle tricarboxylic acid cycle, CoASH coenzyme A, RCO-S-CoA acetyl-coenzyme A, malonyl-CoA malonyl coenzyme A, NADPH nicotinamide adenine dinucleotide phosphate, LTP lipid transfer particle, LP lipophorin, DG diglyceride, TG triglyceride.
